Pathway figure: Toll-like receptor signalling pathway
Paper: Dysregulation of innate immunity in ulcerative colitis patients who fail anti-tumor necrosis factor therapy. Angela C Baird, et al. World J Gastroenterol. 2016 Nov 7;22(41):9104-9116. PMC5107592, Figure 1
Automatic matches of the figure's words to Homo sapiens gene names (unchecked): PDCD4, TLR2, TLR4, TLR3, TLR9, TRAF6, TBK1, IRF3, IRF7, TIRAP, CD14, MYD88, IRAK4, IRAK1

Caption: Toll-like receptor signalling pathway. TLR: Toll-like receptor.
